# SWE1

Organism: Saccharomyces cerevisiae
Source: iPTMnet
Note: the organism is that of the substrates

Substrates (phosphorylation sites) (1):
- CDC28 (cyclin-dependent serine/threonine-protein kinase CDC28): Y19 (PhosphoGRID); Y19 (RLIMS-P); PMID 15665377, 1731250, 18407956, 19684113, 19779198, 19795423, 19823750, 20702584, 21126336, 21177495, 8253069, 11160822
